# teichuronic acid biosynthesis protein TuaE
KEGG ortholog K16705
Symbol: tuaE

[Genes in model organisms]
* Bacillus subtilis subsp. subtilis 168: tuaE
